# Vinblastine <=> Vincristine
KEGG reaction R05860

Equation:
Vinblastine <=> Vincristine

Compounds:
- Vinblastine (C07201, C46H58N4O9)
- Vincristine (C07204, C46H56N4O10)

Substrate-product pairs:
- Vinblastine / Vincristine (RC01482)

Pathways:
- Indole alkaloid biosynthesis (map00901)
- Metabolic pathways (map01100)
- Biosynthesis of secondary metabolites (map01110)

Comment:
- unclear reaction
